Oleic acid-induced steatosis model establishment in LMH cells and its effect on lipid metabolism
Oleic acid-induced steatosis model establishment in LMH cells and its effect on lipid metabolism. Huiqi Song, et al. Poult Sci. 2023 Jan;102(1):102297. PMC9709224, F7

Schematic diagram of the establishment of a steatosis model and changes in its lipid/sterol metabolic pathway.

Text mining of the figure suggests these Homo sapiens genes: TG, FASN, MTTP, APOB
